2,4',5-trichlorobiphenyl
Homo sapiens, Comparative Toxicogenomics Database, MeSH C015550

2,4',5-trichlorobiphenyl analog results in increased activity of protein:
- NR1I3 (PMID 26231822)

2,4',5-trichlorobiphenyl results in increased activity of protein:
- NR1I3 (PMID 26231822)
